CTP biosynthesis via salvage pathway in Streptococcus thermophilus (strain ATCC BAA-250 / LMG 18311)

Class: Pyrimidine metabolism

Sub-pathway: CTP from cytidine
Step 1 of 3: Uridine kinase, gene udk (stu1260), UniProt Q5M3V0, EC 2.7.1.48
  uridine + ATP = UMP + ADP + H(+) [RHEA:16825]
  cytidine + ATP = CMP + ADP + H(+) [RHEA:24674]
  Location: Cytoplasm
  Evidence for the pathway: by sequence model
